MNXR167464: reaction in the MetaNetX namespace

Reaction: hexadecanoate + 2,3-di-(9Z)-octadecenoyl-sn-glycerol + H(+) = 1-hexadecanoyl-2,3-di-(9Z)-octadecenoyl-sn-glycerol + H2O
Mass and charge balanced.

The same reaction in each source database:
- Rhea 38427: 1-hexadecanoyl-2,3-di-(9Z)-octadecenoyl-sn-glycerol + H2O = 2,3-di-(9Z)-octadecenoyl-sn-glycerol + hexadecanoate + H(+)
